Automatic matches of the figure's words to Homo sapiens gene names (unchecked): SRC, C3, PTEN

Caption: Schematic representation of the p110δ → RhoA → PTEN signalling pathway described in the text. p110x refers to class I PI3K isoforms other than p110δ. Indeed, the notion that inhibition of PTEN leads to increased PIP3/P-Akt in cells with inactive p110δ suggests that PTEN impinges on the PIP3 produced by the remaining active class I PI3K isoforms in these cells (p110α, p110β or p110γ). This implies that this pathway has the intrinsic capacity for indirect crosstalk between the class I PI3K isoforms.
Paper: The p110δ isoform of PI 3-kinase negatively controls RhoA and PTEN. Evangelia A Papakonstanti, et al. EMBO J. 2007 Jul 11;26(13):3050-3061. PMC1914109, F8
Pathway figure: The p110D → RhoA → PTEN signalling pathway described in the text
